RHEA:76623: (R)-2-methyl-3-oxopropanoate + NAD(+) + CoA + H2O = propanoyl-CoA + hydrogencarbonate + NADH + H(+)

Left side:
- (R)-2-methyl-3-oxopropanoate [(R)-methylmalonate semialdehyde]: CHEBI:141212; formula C4H5O3, charge -1; SMILES C[C@H](C=O)C(=O)[O-]
- NAD(+) [NAD(1−)]: CHEBI:57540; formula C21H26N7O14P2, charge -1; SMILES NC(=O)c1ccc[n+]([C@@H]2O[C@H](COP(=O)([O-])OP(=O)([O-])OC[C@H]3O[C@@H](n4cnc5c(N)ncnc54)[C@H](O)[C@@H]3O)[C@@H](O)[C@H]2O)c1
- CoA [coenzyme A(4−)]: CHEBI:57287; formula C21H32N7O16P3S, charge -4; SMILES CC(C)(COP(=O)([O-])OP(=O)([O-])OC[C@H]1O[C@@H](n2cnc3c(N)ncnc32)[C@H](O)[C@@H]1OP(=O)([O-])[O-])[C@@H](O)C(=O)NCCC(=O)NCCS
- H2O [water]: CHEBI:15377; formula H2O, charge 0; SMILES O
Right side:
- propanoyl-CoA [propionyl-CoA(4−)]: CHEBI:57392; formula C24H36N7O17P3S, charge -4; SMILES CCC(=O)SCCNC(=O)CCNC(=O)[C@H](O)C(C)(C)COP(=O)([O-])OP(=O)([O-])OC[C@H]1O[C@@H](n2cnc3c(N)ncnc32)[C@H](O)[C@@H]1OP(=O)([O-])[O-]
- hydrogencarbonate: CHEBI:17544; formula CHO3, charge -1; SMILES O=C([O-])O
- NADH [NADH(2−)]: CHEBI:57945; formula C21H27N7O14P2, charge -2; SMILES NC(=O)C1=CN([C@@H]2O[C@H](COP(=O)([O-])OP(=O)([O-])OC[C@H]3O[C@@H](n4cnc5c(N)ncnc54)[C@H](O)[C@@H]3O)[C@@H](O)[C@H]2O)C=CC1
- H(+) [hydron]: CHEBI:15378; formula H, charge 1; SMILES [H+]
Reaction SMILES (left to right): C[C@H](C=O)C(=O)[O-].NC(=O)C1=CC=C[N+]([C@@H]2O[C@H](COP(=O)([O-])OP(=O)([O-])OC[C@H]3O[C@@H](N4C=NC5=C4N=CN=C5N)[C@H](O)[C@@H]3O)[C@@H](O)[C@H]2O)=C1.CC(C)(COP(=O)([O-])OP(=O)([O-])OC[C@H]1O[C@@H](N2C=NC3=C2N=CN=C3N)[C@H](O)[C@@H]1OP(=O)([O-])[O-])[C@@H](O)C(=O)NCCC(=O)NCCS.[H]O[H]>>CCC(=O)SCCNC(=O)CCNC(=O)[C@H](O)C(C)(C)COP(=O)([O-])OP(=O)([O-])OC[C@H]1O[C@@H](N2C=NC3=C2N=CN=C3N)[C@H](O)[C@@H]1OP(=O)([O-])[O-].O=C([O-])O.NC(=O)C1=CN([C@@H]2O[C@H](COP(=O)([O-])OP(=O)([O-])OC[C@H]3O[C@@H](N4C=NC5=C4N=CN=C5N)[C@H](O)[C@@H]3O)[C@@H](O)[C@H]2O)C=CC1.[H+]
Status: approved, chemically balanced.
Gene Ontology function: GO:0004491 methylmalonate-semialdehyde dehydrogenase (acylating, NAD+) activity
Specific form of: 2-methyl-3-oxopropanoate + NAD(+) + CoA + H2O = propanoyl-CoA + hydrogencarbonate + NADH + H(+) (RHEA:20804)

Enzymes curated in Swiss-Prot (4 proteins, 4 organisms):
- Rattus norvegicus (Rat): Aldh6a1, Methylmalonate-semialdehyde/malonate-semialdehyde dehydrogenase [acylating], mitochondrial (Q02253; physiological direction left-to-right; experimental; PMID:2768248)
- Bos taurus (Bovine): ALDH6A1, Methylmalonate-semialdehyde/malonate-semialdehyde dehydrogenase [acylating], mitochondrial (Q07536; physiological direction left-to-right; by similarity)
- Homo sapiens (Human): ALDH6A1, Methylmalonate-semialdehyde/malonate-semialdehyde dehydrogenase [acylating], mitochondrial (Q02252; physiological direction left-to-right; by similarity)
- Mus musculus (Mouse): Aldh6a1, Methylmalonate-semialdehyde/malonate-semialdehyde dehydrogenase [acylating], mitochondrial (Q9EQ20; physiological direction left-to-right; by similarity)

Literature: PMID:2768248
